UMP biosynthesis via salvage pathway in Rhizobium meliloti (strain 1021) (Ensifer meliloti) (Sinorhizobium meliloti)

Class: Pyrimidine metabolism

Sub-pathway: UMP from uracil
Step 1 of 1: Uracil phosphoribosyltransferase, gene upp (R00131), UniProt Q92T49, EC 2.4.2.9
  UMP + diphosphate = 5-phospho-alpha-D-ribose 1-diphosphate + uracil [RHEA:13017]
  Cofactors: Mg(2+)
  Regulation: Allosterically activated by GTP.
  Evidence for the pathway: by sequence model
